POR: pathway-derived functional interactions
Reactome functional interaction network. Organism: Homo sapiens.

- POR is acted on by [expression control] EGR1, ETS1.